1'-[1,2-di-(9Z-octadecenoyl)-sn-glycero-3-phospho]-3'-[1-(9Z-octadecenoyl)-2-hexadecanoyl-sn-glycero-3-phospho]-glycerol (cpd39472) in ModelSEED biochemistry

formula C79H146O17P2, charge -2; SMILES CCCCCCCC/C=C\CCCCCCCC(=O)OC[C@H](COP(=O)([O-])OCC(O)COP(=O)([O-])OC[C@@H](COC(=O)CCCCCCC/C=C\CCCCCCCC)OC(=O)CCCCCCCCCCCCCCC)OC(=O)CCCCCCC/C=C\CCCCCCCC; InChIKey JUNMAHCDPSQWFI-YBYXMQIVSA-L

ChEBI 173221

Consumed in:
- 1-Palmitoylglycerophosphocholine + 1'-[1,2-di-(9Z-octadecenoyl)-sn-glycero-3-phospho]-3'-[1-(9Z-octadecenoyl)-2-hexadecanoyl-sn-glycero-3-phospho]-glycerol <=> 1,2-dihexadecanoyl-sn-glycero-3-phosphocholine + 1'-[1,2-di-(9Z-octadecenoyl)-sn-glycero-3-phospho]-3'-[1-(9Z-octadecenoyl)-sn-glycero-3-phospho]-glycerol (rxn56388)
- 1-(9Z-hexadecenoyl)-sn-glycero-3-phosphocholine + 1'-[1,2-di-(9Z-octadecenoyl)-sn-glycero-3-phospho]-3'-[1-(9Z-octadecenoyl)-2-hexadecanoyl-sn-glycero-3-phospho]-glycerol <=> 1'-[1,2-di-(9Z-octadecenoyl)-sn-glycero-3-phospho]-3'-[1-(9Z-octadecenoyl)-sn-glycero-3-phospho]-glycerol + 1-(9Z-hexadecenoyl)-2-hexadecanoyl-sn-glycero-3-phosphocholine (rxn56404)